3-xylene
Rattus norvegicus, Comparative Toxicogenomics Database, MeSH C031285

3-xylene results in decreased expression of mRNA:
- Cat, Cdo1, Cox8b, Cyb5a, Cyp2c11, Hmgcr, Hspb6, Il15, Il18, Pparg, Sult1a1, Tgfb3, Top2b (PMID 12815608)

3-xylene results in increased expression of protein:
- Cyp1a1, Cyp2b1, Cyp2b2 (PMID 8135039)
- Ccl2, Tnf (PMID 15902427)
- Il1a, Nos2 (PMID 12717741)
- Cyp2e1 (PMID 8517779)

3-xylene results in decreased activity of protein:
- Cyp2b1, Cyp2e1, Cyp4b1 (PMID 12791539)
- Cat (PMID 12765247)
- Cyp1a2 (PMID 8598570)

3-xylene results in increased expression of mRNA:
- Cbr1, Clu, Cox8b, Kng1, Myc (PMID 12815608)

3-xylene affects the activity of protein:
- Cyp1a1, Cyp2a1, Cyp2b1, Cyp2e1, Cyp4b1 (PMID 15204773)

3-xylene results in increased activity of protein:
- Cyp2e1 (PMID 8889796)

Interactions in context:
- [3-xylene results in decreased activity of CYP2B1 protein] which affects the metabolism of Benzo(a)pyrene (PMID 1949897)
- CYP2B2 protein results in increased metabolism of 3-xylene (PMID 3705085)
- 3-xylene promotes the reaction [CYP2E1 protein results in increased metabolism of Methylene Chloride] (PMID 8889796)
